Vitamin K epoxide reductase complex subunit 1-like protein 1 (gene VKORC1L1, UniProt Q8N0U8, HMDBP10633, locus 7q11.21); also called VKORC1-like protein 1

Organism: Homo sapiens
Type: enzyme
EC: 1.17.4.4
Location: Membrane; Multi-pass membrane protein (Potential)
Domains: VKOR (PF07884)

Associated metabolites:
Menadione (PMID 17139284, 17016423, 16677080, 16102054); Warfarin; 2,3-Epoxyphylloquinone

References:
PMID 15489334, PMID 17974005, PMID 14765194